Pathway figure: Schematic overview of the bile acid signaling pathways to the central nervous system
Paper: Bile Acid Signaling Pathways from the Enterohepatic Circulation to the Central Nervous System. Kim L. Mertens, et al. Front Neurosci. 2017;11:617. PMC5681992, F3
Text mining of the figure suggests these Homo sapiens genes: FGFR3, FGFR1, FGFR2, FGFR4, NTS, FGF19

Caption: Schematic overview of the bile acid signaling pathways to the central nervous system. Bile acids in the intestinal lumen can signal to the central nervous system (CNS) via different pathways, in this review we focused on the direct pathway (A), the indirect pathway via farnesoid X receptor-fibroblast growth factor 19 (FXR-FGF19) signaling (B), and the indirect pathway via Takeda G protein-coupled receptor-glucagon-like peptide-1 (TGR5-GLP-1) signaling (C). (A) Bile acids in the intestine escape the enterohepatic circulation and reach the systemic circulation. Bile acids need to pass the blood-brain barrier (BBB) in order to interact with receptors in the brain, e.g., FXR and TGR5. Deoxycholic acid (DCA) and chenodeoxy cholic acid (CDCA) have been found to interact with gap junction proteins, resulting in a leaky BBB. (B) Bile acids taken up by enterocytes can activate the nuclear receptor FXR, which results in the release of FGF19. FGF19 is released by the enterocyte and reaches the portal vein, a small portion of FGF19 will not be taken up by the liver and enters the systemic circulation. FGF19 needs to cross the BBB to interact with FGF receptors (1–4) in the brain. The protein β-klotho is necessary for the formation of a stable receptor-complex. (C) in the intestine, a specific group of enteroendocrine cells, L-cells, produces GLP-1 upon the activation of TGR5 which can be triggered by bile acids. GLP-1 is quickly degraded by the enzyme dipeptidyl peptidase-4 (DPP-4, not shown), consequently high concentrations of GLP-1 are only found in the lamina propria of the intestine. A small portion of intact GLP-1 reaches the portal vein and even a smaller portion reaches the systemic circulation. It is questionable whether sufficient intact GLP-1 reaches the brain to interact with GLP-1 receptors, hence the dashed line. GLP-1 receptors are also expressed on afferent terminals of the vagal nerve present in the lamina propria and portal vein. The vagal nerve projects to the nucleus of the solitary tract (NTS) in the brainstem, from where projections are directed toward other brain regions, e.g. the hypothalamus (the vagal-brainstem-hypothalamic pathway).
